Relations of Homo sapiens HAL in Recon X, through Pathway Commons
The pairs below are inferred automatically from reactions and complexes. Any citations are for those, not for the pair itself.

HAL catalyses a step that follows the step catalysed by CNDP1 [PMID 4026801, 8530107]; HACD1 [PMID 8530107, 8602861, 8661012, 10395894, 10721716, 15489334]; HACD2 [PMID 8530107, 8602861, 8661012, 10395894, 10721716, 15489334]; SLC15A3 [PMID 8530107, 12905028, 16289537, 17681807]; SLC15A4 [PMID 8530107, 12905028, 16289537, 17681807]; SLC25A11 [PMID 8530107, 14598172]; SLC38A2 [PMID 8530107, 10747860, 10930503]; SLC38A3 [PMID 8530107, 10823827, 12845534, 18195088]; SLC38A4 [PMID 8530107, 11342143, 11414754]; SLC38A5 [PMID 8530107, 10823827, 12845534, 18195088]; SLC3A2 [PMID 8530107, 11546643, 18195088]; SLC6A14 [PMID 8530107, 10747860, 10930503]; SLC7A1 [PMID 8530107, 12506130, 14770310, 17494634]; SLC7A5 [PMID 8530107, 14770309, 14770310]; SLC7A6 [PMID 8530107, 11546643, 14770309, 14770310, 18195088]; SLC7A7 [PMID 8530107, 11546643, 18195088].
HAL catalyses a step that precedes the step catalysed by AKR1A1 [PMID 8530107, 12009299, 12669231]; AKR1B1 [PMID 8530107, 12009299, 12669231]; CTPS1 [PMID 8530107]; DCTD [PMID 7642519, 7685356, 8530107]; GLUL [PMID 8530107, 8551033, 9359847, 15806399, 16267323, 18005987]; HIBCH [PMID 3888072, 8530107]; LGSN [PMID 8530107]; PNPO [PMID 6380540, 8530107]; RHBG [PMID 1417776, 8530107, 8595899, 10444453, 11024028, 12920597 and 2 more]; SLC12A1 [PMID 7629105, 8530107, 8640224, 10617769, 12657561, 12739168]; SLC12A4 [PMID 8530107, 8663127, 10187864, 10347194, 10600773, 12657561 and 1 more]; SLC12A6 [PMID 8530107, 8663127, 10187864, 10347194, 10600773, 12657561 and 1 more]; SLC12A7 [PMID 8530107, 8663127, 10187864, 10347194, 10600773, 12657561 and 1 more]; SLC24A2 [PMID 8530107, 9478004, 10484410, 10662833, 11294880, 12379639 and 1 more]; SLC9A1 [PMID 2536298, 2581505, 7631746, 8199403, 8530107, 8595899 and 2 more]; SLC9A2 [PMID 2536298, 2581505, 7631746, 8199403, 8530107, 8595899 and 2 more]; SLC9A3 [PMID 2536298, 2581505, 7631746, 8199403, 8530107, 8595899 and 2 more]; UROC1 [PMID 8530107, 15221005, 15806399, 19304569].
HAL controls consumption of L-histidine [PMID 8530107].
HAL controls production of ammonium [PMID 8530107, 15806399]; trans-urocanate [PMID 8530107].